MNXR117030: RlmM

Reaction: S-adenosyl-L-homocysteine + a 2-O-methylcytidine2498 in 23S rRNA + H(+) = S-adenosyl-L-methionine + a cytidine2498 in 23S rRNA
Mass and charge balanced.
Compounds:
- S-adenosyl-L-homocysteine (MNXM1102167; chebi:57856), C14H20N6O5S, charge 0, SMILES NC1=NC=NC2=C1N=CN2[C@@H]1O[C@H](CSCC[C@H]([NH3+])C(=O)[O-])[C@@H](O)[C@H]1O
- a 2-O-methylcytidine2498 in 23S rRNA (MNXM14383; metacycM:23S-rRNA-2-O-methylcytidine2498), C10H13N3O11P2*2, charge -2, SMILES [*]OP(=O)([O-])OC[C@H]1O[C@@H](N2C=CC(N)=NC2=O)[C@H](OC)[C@@H]1OP(=O)([O-])O[*]
- H(+) (MNXM1; mnx:PROTON), H, charge 1, SMILES [H+]
- S-adenosyl-L-methionine (MNXM1363767; chebi:59789), C15H23N6O5S, charge 1, SMILES C[S+](CC[C@H]([NH3+])C(=O)[O-])C[C@H]1O[C@@H](N2C=NC3=C2N=CN=C3N)[C@H](O)[C@@H]1O
- a cytidine2498 in 23S rRNA (MNXM14394; metacycM:23S-rRNA-cytidine-2498), C9H11N3O11P2*2, charge -2, SMILES [*]OP(=O)([O-])OC[C@H]1O[C@@H](N2C=CC(N)=NC2=O)[C@H](O)[C@@H]1OP(=O)([O-])O[*]
EC numbers: 2.1.1.186 (23S rRNA (cytidine(2498)-2'-O)-methyltransferase)

The same reaction in each source database:
- MetaCyc RXN-11589: S-adenosyl-L-methionine + a cytidine2498 in 23S rRNA => a 2-O-methylcytidine2498 in 23S rRNA + S-adenosyl-L-homocysteine + H+
- ModelSEED rxn21972 (RlmM; 23S rRNA (cytidine2498-2'-O)-methyltransferase; RXN-11589.c; S-adenosyl-L-methionine:23S rRNA (cytidine2498-2'-O-)-methyltransferase; YgdE; rRNA large subunit methyltransferase M): S-Adenosyl-L-methionine + 23S-rRNA-cytidine-2498 = S-Adenosyl-homocysteine + H+ + 23S-rRNA-2-O-methylcytidine2498
